L-lysine biosynthesis via DAP pathway in Bacillus anthracis (strain A0248)

Class: Amino-acid biosynthesis

Sub-pathway: (S)-tetrahydrodipicolinate from L-aspartate
Step 4 of 4: 4-hydroxy-tetrahydrodipicolinate reductase, gene dapB (BAA_1622), UniProt C3P5Q2, EC 1.17.1.8
  (S)-2,3,4,5-tetrahydrodipicolinate + NAD(+) + H2O = (2S,4S)-4-hydroxy-2,3,4,5-tetrahydrodipicolinate + NADH + H(+) [RHEA:35323]
  (S)-2,3,4,5-tetrahydrodipicolinate + NADP(+) + H2O = (2S,4S)-4-hydroxy-2,3,4,5-tetrahydrodipicolinate + NADPH + H(+) [RHEA:35331]
  Location: Cytoplasm
  Evidence for the pathway: by sequence model

Sub-pathway: LL-2,6-diaminopimelate from (S)-tetrahydrodipicolinate (acetylase route)
Step 1 of 3: 2,3,4,5-tetrahydropyridine-2,6-dicarboxylate N-acetyltransferase, gene dapH (BAA_4216), UniProt C3P6Y8, EC 2.3.1.89
  (S)-2,3,4,5-tetrahydrodipicolinate + acetyl-CoA + H2O = L-2-acetamido-6-oxoheptanedioate + CoA [RHEA:13085]
  Evidence for the pathway: by sequence model
Step 3 of 3: N-acetyldiaminopimelate deacetylase, gene BAA_4215, UniProt C3P6Y7, EC 3.5.1.47
  N-acetyl-(2S,6S)-2,6-diaminopimelate + H2O = (2S,6S)-2,6-diaminopimelate + acetate [RHEA:20405]
  Function: Catalyzes the conversion of N-acetyl-diaminopimelate to diaminopimelate and acetate.
  Evidence for the pathway: by sequence model

Sub-pathway: DL-2,6-diaminopimelate from LL-2,6-diaminopimelate
Step 1 of 1: Diaminopimelate epimerase, gene dapF (BAA_5207), UniProt C3PDH0, EC 5.1.1.7
  (2S,6S)-2,6-diaminopimelate = meso-2,6-diaminopimelate [RHEA:15393]
  Location: Cytoplasm
  Function: Catalyzes the stereoinversion of LL-2,6-diaminopimelate (L,L-DAP) to meso-diaminopimelate (meso-DAP), a precursor of L-lysine and an essential component of the bacterial peptidoglycan.
  Evidence for the pathway: by sequence model
